Causal activity model. Organism: Danio rerio.

1. activity of mitfa [PMID 32541011]
   is causally upstream of or within closure of optic fissure [PMID 32541011]

2. activity of tfec [PMID 32541011]
   is causally upstream of or within closure of optic fissure [PMID 32541011]

Gene products: mitfa, tfec

Model: optic fissure closure enabled by mitfa Drer and tfec Drer